iRM23NL: Genome-scale metabolic model of Rothia mucilaginosa DSM20746 (BioModels MODEL2310240001): Exchange and demand reactions
Organism: Rothia mucilaginosa ATCC 25296
171 reactions.

Boundary reactions, cytosol, leaves the system: Molybdate; (2R,4S)-2-methyl-2,3,3,4-tetrahydroxytetrahydrofuran; Siroheme.
Boundary reactions, extracellular space, both ways: (R)-Propane-1,2-diol; 2,5-diketo-D-gluconate; Meso-2,6-Diaminoheptanedioate; 4-Aminobutanoate; 4-Aminobenzoate; 4-Amino-5-hydroxymethyl-2-methylpyrimidine; 4-Hydroxy-benzyl alcohol; L-alanine-D-glutamate-meso-2,6-diaminoheptanedioate-D-alanine; L-alanine-D-glutamate-meso-2,6-diaminoheptanedioate; L Arabinitol; Acetaldehyde; N-Acetyl-L-glutamate; R Acetoin; Adenine; Beta-Alanine; D-Alanine; L-Alanine; N-Acetyl-D-glucosamine(anhydrous)N-Acetylmuramic acid; Arbutin 6-phosphate; Arbutin; L-Arginine; L-Asparagine; Biotin; Butanesulfonate; Benzoate; Calcium; Cellobiose; Chloride; CO2; Co2+; Copper; L-Cysteine; Decanoate (n-C10:0); Dextrin; Dihydroxyacetone phosphate; Deoxyribose; Enterochelin; Ethanesulfonate; D-Fructose 6-phosphate; Fe2+; Iron (Fe3+); Ferrypyoverdine P putida KT2440 specific; Fe-enterobactin; Folate; D-Fructose; Fumarate; D-Glucosamine; Glycolaldehyde; D-Glucose; L-Glutamine; D-Glutamate; L-Glutamate; Glycine; Glycerol; Glycolate; GMP; Oxidized glutathione; Guanine; H2O; Hydrogen sulfide; H+; Hexanesulfonate; L-Histidine; Hexanoate (n-C6:0); Hypoxanthine; L-Isoleucine; Myo-Inositol; Isethionate; Isovalerate; Potassium; L-Lactate; Lactose; L-Leucine; L-Lysine; Alpha Methyl D glucoside; L-Malate; Maltose; Maltohexaose; D-Mannose; Beta Methylglucoside; Melibiose; Methanol; D-Methionine; L-Methionine; L methionine R oxide; L Methionine S oxide; Magnesium; Manganese; Molybdate; Methanesulfonate; Nitrous oxide; Nicotinamide; Ammonium; NMN; Nitrite; Nitric oxide; O2; Octadecenoate (n-C18:1); Octanoate (n-C8:0); Ornithine; L-Phenylalanine; Phosphate; (R)-Pantothenate; Propionate (n-C3:0); L-Proline; L-Prolinylglycine; Putrescine; Pyoverdine P putida specific; Raffinose; D-Ribose; Riboflavin C17H20N4O6; Sulfur; Salmochelin-S4; Salmochelin-S4-Fe-III; D-Serine; L-Serine; Shikimate; Sulfite; Spermidine; Succinate; Sucrose; Sulfoacetate; Taurine; Tetrathionate; L-Threonine; Thymine; Alpha,alpha'-Trehalose 6-phosphate; Trehalose; L-Tryptophan; Tetradecanoate (n-C14:0); L-Tyrosine; Uracil; L-Valine; D-Xylose; Zinc; Sodium; Nickel; D-Galactose; L-Arabinose; L-Aspartate; L-Fucose; D-Glucuronate; L-Rhamnose; Acetate; Ammonia; Nitrate; Diphosphate; Trimetaphosphate; Triphosphate; Thiosulfate.
Boundary reactions, extracellular space, both ways: 3-Sulfino-L-alanine; L-Cysteate; Hypotaurine; Cysteamine; Carbamoyl phosphate; D-Glucose 1-phosphate; D-Glucose 6-phosphate; D-Mannose 1-phosphate; D-Mannose 6-phosphate; CMP; D-Glycerate 3-phosphate; D-Glycerate 2-phosphate; AMP; D-Glucosamine 6-phosphate; Phosphoenolpyruvate; UMP.
Boundary reactions, extracellular space, leaves the system: Thiamin; Sulfate.